Subunit: EP300
Organism: Homo sapiens

Complexes listed under this subunit:
1. TCF3, EP300 [PDB; PDB:2mh0]
2. MITF, EP300 [PDB; PDB:8e1d]
3. EP300, TEX10 [KEGG-MEDICUS]
4. EP300, NUTM1 [PDB; PDB:7xfg]
5. EP300, CITED2 [PDB; PDB:1p4q]
6. JMY-EP300: EP300, JMY [SPIKE]
7. MEF2A x6, EP300 [PDB; PDB:3p57]
8. BCL6 x2, EP300 x2 [PDB; PDB:9mza]
9. RUNX2/EP300: EP300, RUNX2 [SIGNOR]
10. EP300, HIF1A [PDB; PDB:1l3e, PDB:7qgs]
11. P300/PCAF: EP300, CREBBP, KAT2B [SIGNOR]
12. CBP/p300: EP300, CREBBP [SIGNOR, hu.MAP3]
13. CDX2/PAX6/P300: PAX6, EP300, CDX2 [SIGNOR]
14. SMAD2/STAT3/EP300: STAT3, EP300, SMAD2 [SIGNOR]
15. TP53 x4, EP300 [PDB; PDB:5xzc, PDB:2mzd, PDB:2k8f]
16. EGR-EP300 complex: EGR1, EP300 [CORUM, Compleat; PMID 15225550]
17. SMAD1-P300 complex: EP300, SMAD1 [CORUM, Compleat; PMID 10673036]
18. HT_SC_Cluster376: BRD4, BRD2, EP300, BRD3, BRDT, CREBBP [Compleat]
19. p33ING1b-p300 complex: EP300, ING1 [CORUM, Compleat; PMID 12015309]
20. AML1-HIPK2-p300 complex: RUNX1, EP300, HIPK2 [CORUM; PMID 16917507]
21. Stat3-Crebbp complex: STAT3, EP300, CREBBP [Compleat; PMID 15852015]
22. Src1-Ep300-Crebbp complex: EP300, NCOA1, CREBBP [Compleat; PMID 8855229]
23. Sox4-beta-catenin-p300 complex: CTNNB1, SOX4, EP300 [CORUM; PMID 26841870]
24. p300-CBP-p270 complex: ARID1A, EP300, CREBBP [CORUM, Compleat; PMID 8995708]
25. p300-SMAD1-STAT3 complex: STAT3, EP300, SMAD1 [CORUM, Compleat; PMID 10205054]
26. PIAS3-SMAD3-P300 complex: SMAD3, EP300, PIAS3 [CORUM, Compleat; PMID 14691252]
27. TCF4-CTNNB1-EP300 complex: TCF4, CTNNB1, EP300 [CORUM, Compleat; PMID 15782138]
28. EP300-KAT2B-TBX5-WWTR1 complex: EP300, KAT2B, TBX5, WWTR1 [CORUM; PMID 16332960]
29. p300/CBP-PCAF-MyoD complex: MYOD1, EP300, CREBBP, KAT2B [Compleat; PMID 9659901]
30. p300-MDM2-p53 protein complex: TP53, MDM2, EP300 [CORUM, Compleat; PMID 11070080]
31. Estrogen receptor complex (ESR1, EP300, NCOA1): ESR1, EP300, NCOA1 [CORUM; PMID 8876171]
32. EP300 x12 [PDB; PDB:8fvf, PDB:7vi0, PDB:6pgu, PDB:4bhw, PDB:7lje, PDB:6gyr, PDB:7vhz, PDB:6pf1]
33. Multisubunit ACTR coactivator complex: EP300, CREBBP, KAT2B, NCOA3 [CORUM, Compleat; PMID 9267036]
34. Smad1-Notch1-p300-Pcaf complex: SMAD9, NOTCH1, NOTCH2, EP300, SMAD1, KAT2B, SMAD5 [Compleat; PMID 14500836]
35. protein-DNA complex: SP1, JUP, HOXA11, CTNNB1, HMGA2, PAX2, HHEX, EP300, TCF7L2, LEF1 [Compleat; PMID 18755198, 10825188, 19465398, 14661054]
36. ESR1-TRAP/Mediator coactivator-complex: MED7, MED14, MED24, MED6, ESR1, CCNC, CDK8, EP300, MED21, MED1, NCOA1, MED12, MED10, MED20, MED17, MED13, MED23, MED16 [CORUM; PMID 11867769]
37. ESR2-TRAP/Mediator coactivator complex: MED7, MED14, MED24, MED6, CCNC, CDK8, EP300, MED21, MED1, NCOA1, ESR2, MED12, MED10, MED20, MED17, MED13, MED23, MED16 [CORUM; PMID 11867769]